chitosan biosynthesis

Organism: Saccharomyces cerevisiae S288C
Source: YeastCyc 27.5

Steps:
1. chitin + H2O => chitosan + acetate (EC 3.5.1.41; CHITIN-DEACETYLASE-RXN)
   enzyme: chitin deacetylase, encoded by CDA1 (YLR307W), CDA2 (YLR308W); evidence: experimental, PMID 9133736

Genes (2): CDA1, CDA2

Identifier: PWY3O-70
Pathway class: Polysaccharide Biosynthesis
Evidence: computational, experimental
References: PMID 16760306, 8940152

Summary:
Chitosan, a beta-1,4 -D-glucosamine homopolymer, is a component of the yeast spore wall (ascospore) and is produced by the deacetylation of nascent chains of chitin, a beta-1,4-N-acetyl-D- glucosamine homopolymer. The CDA1 and CDA2 genes, expressed specifically during sporulation, account for the total chitin deacetylase activity in S. cerevisiae ([PMID 8940152]).
